Category: lumenal side
Organism: Homo sapiens
Source: Ramilowski location, location

Members (9):
- ACP2, ERO1A, ERO1B, GBA1, HSD17B6, NEU1, PLOD1, PLOD2, PLOD3